EC 3.1.4.4: phospholipase D (BRENDA) (part 19 of 23)

pH optimum:
- transphosphatidylation reaction assay at pH 5.5; Actinobacteria [Nakazawa 2009]
- 5; Vigna radiata, Arachis hypogaea [Herman 1980, Nakazawa 2006]
- 5 (and pH 7, microsomal enzyme); Fragaria x ananassa [Yuan 2005]
- 5.5; Streptomyces antibioticus, Brassica oleracea var. capitata, Brassica oleracea [Shimbo 1993, Virto 2000, Tanaka 2013]
- 5.5 (and pH 6.5, mitochondrial enzyme); Fragaria x ananassa [Yuan 2005]
- 5.5 (assay at); Allium sativum, Papaver somniferum, Brassica oleracea var. capitata [Khatoon 2008, Dippe 2009a]
- 5.5 (at Ca2+ concentration above); Papaver somniferum [Lerchner 2005]
- 5.5-6; Brassica napus, Brassica juncea var. juncea [Novotna 1999, Khatoon 2015]
- 5.5-7 (Triton X-100 dependent); Actinomadura sp. [Kokusho 1987]
- 5.5-7.5 (Ca2+ dependent); Brassica oleracea, Glycine max [Allgyer 1979, Abousalham 1993]
- 5.6; Brassica oleracea, Arachis hypogaea [Yang 1969, Heller 1974]
- 5.6 (assay at); Streptomyces sp., Brassica oleracea, Streptomyces antibioticus [Dippe 2008, Dippe 2009b, Damnjanovic 2014, Damnjanovic 2012]
- 6; Rattus norvegicus, Oryza sativa, Streptomyces cinnamoneus, Brassica juncea, Streptomyces sp. [Taki 1981, Taki 1979, Ueki 1995, Ogino 1999, Khatoon 2007, Simkhada 2009a]
- 6 (recombinant enzyme on Pichia pastoris cells); Streptomyces chromofuscus [Liu 2014]
- 6-6.5; Daucus carota [Sharma 2001]
- 6.2 (maximum transphosphatidylation activity); Acinetobacter radioresistens [Mao 2017]
- 6.4 (assay at); Homo sapiens [Vorland 2008b]
- 6.5; Citrus sinensis [Witt 1987]
- 6.5 (and pH 5.5, mitochondrial enzyme); Fragaria x ananassa [Yuan 2005]
- 6.5 (assay at); Arabidopsis thaliana, Vitis vinifera, Silybum marianum [Bargmann 2009a, Wan 2008, Madrid 2010]
- 6.5 (recombinant PLDalpha); Helianthus annuus [Moreno-Perez 2010]
- 6.5-7.5; Arabidopsis thaliana [Qin 2006]
- 6.5-7.5 (recombinant protein); Rattus norvegicus [Min 1998]
- 6.6; Sus scrofa [Okamura 1994]
- 7; Arabidopsis thaliana [Qin 2002]
- 7 (and pH 5, microsomal enzyme); Fragaria x ananassa [Yuan 2005]
- 7 (assay at); Oryza sativa [Yamaguchi 2009]
- 7-7.5; Homo sapiens, Saccharomyces cerevisiae, Bos taurus [Vinggaard 1995, Ella 1995, Salvador 1998]
- 7-8.5 (hydrolysis of dibutyroylphosphatidylcholine, reaction with PLD37/18); Streptomyces chromofuscus [Yang 2004]
- 7.4 (assay at); Homo sapiens, Mus musculus, Bos taurus, Arabidopsis thaliana, Capsella bursa-pastoris [Vorland 2008a, Hamdi 2008, Issuree 2009, Peltz 2009, Everett 2010, Tanaka 2013]
- 7.5; Streptomyces hachijoensis, Rattus norvegicus, Brassica oleracea, Streptomyces mobaraensis [Okawa 1974, Ueda 2001, Tanaka 2013, Zhou 2018]
- 7.5 (PLD103 exerts the highest hydrolytic activity at a slightly alkaline pH); Streptomyces racemochromogenes [Nakazawa 2010]
- 7.5 (assay at); Paralichthys olivaceus, Homo sapiens, Saccharomyces cerevisiae [Jeon 2008, Rappley 2009, Sun 2008]
- 7.5 (both hydrolytic and transphosphatidylation activity); Streptomyces sp. [Simkhada 2007]
- 7.8; Shewanella sp. [Tsuruta 2007]
- 7.8 (assay at); Mus musculus [Henkels 2010]
- 8; Streptomyces chromofuscus [Imamura 1979]
- 8 (PLDalpha); Jatropha curcas [Liu 2010]
- 8 (assay at); Streptomyces sp. [Lee 2009a]
- 8 (hydrolase activity); Streptomyces tendae [Mander 2009]
- 8 (hydrolytic and transphosphatidylation activity highest at); Streptomyces olivochromogenes [Simkhada 2009b]

pH range:
- 3-10; Jatropha curcas [Liu 2010]
- 3-10 (more than 73% of maximum activity); Brassica juncea [Khatoon 2007]
- 4-10 (low activity above or below); Streptomyces mobaraensis [Zhou 2018]
- 4-5.5 (pH 4.0: about 35% of maximal activity, pH 5.5: about 65% of maximal activity); Arachis hypogaea [Nakazawa 2006]
- 4-9 (more than 60% of maximum transphosphatidylation activity); Acinetobacter radioresistens [Mao 2017]
- 4.5-6.5; Vigna radiata [Herman 1980]
- 4.5-7; Brassica napus [Novotna 1999]
- 4.5-7 (activity range); Brassica oleracea [Tanaka 2013]
- 4.5-8.5 (activity range); Brassica oleracea [Tanaka 2013]
- 5-6.5; Brassica oleracea [Yang 1969]
- 5-7.5; Citrus sinensis [Witt 1987]
- 5-8; Rattus norvegicus, Streptomyces chromofuscus, Streptomyces hachijoensis [Taki 1979, Imamura 1979, Okawa 1974]
- 5-8 (over 95% activity detected); Streptomyces sp. [Simkhada 2009a]
- 5.5-8 (Ca2+ dependent); Brassica oleracea [Allgyer 1979, Abousalham 1995]
- 5.5-8 (Hepes buffer stimulates); Homo sapiens [Vinggaard 1995]
- 6-11 (activity range, profile, overview); Streptomyces tendae [Mander 2009]
- 6-7; Arabidopsis thaliana [Wang 2001b]
- 6-9; Bos taurus [Salvador 1998]
- 7-8; Daucus carota [Sharma 2001]

Temperature optimum:
- transphosphatidylation reaction assay at 37°C; Actinobacteria [Nakazawa 2009]
- 28 °C (in vivo hydrolytic assay at); Actinobacteria [Nakazawa 2009]
- 30 °C (assay at); Streptomyces sp., Brassica oleracea, Papaver somniferum, Brassica oleracea var. capitata, Arabidopsis thaliana, Vitis vinifera, Silybum marianum, Mus musculus, Streptomyces antibioticus, Capsella bursa-pastoris [Dippe 2008, Dippe 2009a, Bargmann 2009a, Wan 2008, Dippe 2009b, Madrid 2010, Henkels 2010, Damnjanovic 2014, Tanaka 2013, Damnjanovic 2012]
- 35 °C (transphosphatidylation activity); Streptomyces sp. [Simkhada 2007]
- 35 °C (transphosphatidylation reaction at); Streptomyces sp. [Lee 2009a]
- 37 °C (assay at); Homo sapiens, Rattus norvegicus, Paralichthys olivaceus, Allium sativum, Saccharomyces cerevisiae, Mus musculus, Danio rerio, Bos taurus, Oryza sativa [Cho 2008, Jeon 2008, Khatoon 2008, Vorland 2008b, Rappley 2009, Hamdi 2008, Zeng 2009, Issuree 2009, Peltz 2009, Koch 2009, Everett 2010, Yamaguchi 2009, Sun 2008]
- 37 °C (hydrolytic reaction at); Streptomyces sp. [Lee 2009a]
- 40 °C (maximum transphosphatidylation activity); Acinetobacter radioresistens [Mao 2017]
- 40 °C (presence of Ca2+); Shewanella sp. [Tsuruta 2007]
- 45 °C; Streptomyces sp. [Simkhada 2009a]
- 45 °C (hydrolytic activity); Streptomyces sp. [Simkhada 2007]
- 50 °C; Streptomyces hachijoensis, Streptomyces cinnamoneus, Streptomyces racemochromogenes [Okawa 1974, Ogino 1999, Nakazawa 2010]
- 50 °C (assay at); Streptomyces chromofuscus [Buxmann 2010b]
- 50 °C (in the presence of Triton X-100); Actinomadura sp. [Kokusho 1987]
- 50 °C (transphosphatidylation activity highest at); Streptomyces olivochromogenes [Simkhada 2009b]
- 55 °C (recombinant enzyme on Pichia pastoris cells); Streptomyces chromofuscus [Liu 2014]
- 60 °C; Brassica juncea, Streptomyces mobaraensis [Khatoon 2007, Zhou 2018]
- 60 °C (PLDalpha); Jatropha curcas [Liu 2010]
- 60 °C (hydrolase activity); Streptomyces tendae [Mander 2009]
- 60-70 °C; Streptomyces antibioticus [Shimbo 1993]
- 60-70 °C (in the absence of Triton X-100); Actinomadura sp. [Kokusho 1987]
- 70 °C (maximal activity); Allium sativum [Khatoon 2008]
- 75 °C (maximal hydrolytic activity); Streptomyces olivochromogenes [Simkhada 2009b]
- up to 60°C, increase of activity with increase of temperature; Streptomyces sp. [Lim 2002]

Temperature range:
- 10 °C (6.5% of maximum activity); Shewanella sp. [Tsuruta 2007]
- 20-60 °C (more than 80% of maximum transphosphatidylation activity); Acinetobacter radioresistens [Mao 2017]
- 20-70 °C; Jatropha curcas [Liu 2010]
- 25-70 °C (more than 70% of maximum activity); Brassica juncea [Khatoon 2007]
- 30 °C (unstable above); Daucus carota [Sharma 2001]
- 30-60 °C (more than 94% of maximum activity); Brassica juncea [Khatoon 2007]
- 30-80 °C (enzyme shows more than 65% of maximal activity); Allium sativum [Khatoon 2008]
- 40 °C (50% of maximum activity); Streptomyces mobaraensis [Zhou 2018]
- 80 °C (60% of maximum activity); Streptomyces mobaraensis [Zhou 2018]

pI:
- 4.7 (isoelectric focusing); Vigna unguiculata [Ben Ali 2007]
- 5.4 (calculated from sequence); Brassica juncea var. juncea [Khatoon 2015]
- 5.6 (calculated); Vitis vinifera [Wan 2007]
- 6.27 (calculated from gene sequence); Arabidopsis thaliana [Qin 2002]
- 8 (isoelectric focusing); Streptomyces racemochromogenes [Nakazawa 2010]
- 8.2 (calculated); Loxosceles intermedia [Appel 2008]
- 8.3 (calculated); Arabidopsis thaliana [Qin 2006]

pH stability:
- 10 (best stability); Streptomyces chromofuscus [Imamura 1979]
- 4-11 (recombinant enzyme on Pichia pastoris cells, stable within this range); Streptomyces chromofuscus [Liu 2014]
- 4-8 (2 h at 25°C); Actinomadura sp. [Kokusho 1987]
- 4-8 (stable after 2 h at 37°C); Streptomyces antibioticus [Shimbo 1993]
- 4-9 (purified enzyme, over 70% activity remaining after 4 h); Streptomyces racemochromogenes [Nakazawa 2010]
- 4.5 (irreversible loss of activity at acid pH); Arachis hypogaea [Heller 1974]
- 5-8 (enzyme is labile in the low pH range); Shewanella sp. [Tsuruta 2007]
- 5.5 (50% loss of activity after 30 min at 70°C); Streptomyces antibioticus [Shimbo 1993]
- 6-8; Streptomyces sp. [Simkhada 2007]
- 6-8 (80% loss of activity after 24 h at 25°C at pH 4); Streptomyces hachijoensis [Okawa 1974]
- 6-8 (95% activity after 24 h at 25°C); Streptomyces hachijoensis [Okawa 1974]
- 6.5-7; Brassica oleracea [Yang 1969]
- 7-13; Streptomyces olivochromogenes [Simkhada 2009b]
- 7-9 (activity is highly stable at 1°C when measured after 40 h); Streptomyces sp. [Simkhada 2009a]
- 7.5-11 (purified enzyme, 24 h, over 80% of maximal activity within that range, over 95% at pH 8.0-10.0); Streptomyces tendae [Mander 2009]

Thermal stability:
- 10-60 °C (over 80% of the activity remaining after 10 min within the temperature range); Streptomyces racemochromogenes [Nakazawa 2010]
- 20-65 °C (recombinant enzyme on Pichia pastoris cells, stable within this range); Streptomyces chromofuscus [Liu 2014]
- 30 °C (at pH 7.2 for 30 min); Actinomadura sp. [Kokusho 1987]
- 30 °C (irreversible loss of activity at higher temperature); Actinomadura sp. [Kokusho 1987]
- 30 °C (stable below); Shewanella sp. [Tsuruta 2007]
- 4-37 °C (50% loss of activity at 50°C); Oryza sativa [Ueki 1995]
- 4-37 °C (stable for 30 min); Oryza sativa [Ueki 1995]
- 40 °C (rather labile above); Shewanella sp. [Tsuruta 2007]
- 40-70 °C (purified enzyme, 1.5 h, over 90% of maximal activity); Streptomyces tendae [Mander 2009]
- 45 °C (2 h, no loss of activity); Streptomyces sp. [Simkhada 2007]
- 45 °C (enzyme ist stable at or below 45°C when assayed after 40 h and 2 h, respectively); Streptomyces sp. [Simkhada 2009a]
- 45 °C (inactivation above); Brassica juncea var. juncea [Khatoon 2015]
- 50 °C (60 min, 79% residual activity); Streptomyces mobaraensis [Zhou 2018]
- 50 °C (stable for 90 min); Streptomyces hachijoensis [Okawa 1974]
- 55 °C (20 min, complete loss of activity); Streptomyces sp. [Simkhada 2007]
- 55 °C (stable up to); Streptomyces mobaraensis [Zhou 2018]
- 55-75 °C; Streptomyces olivochromogenes [Simkhada 2009b]
- 60 °C (30 min, almost 100% rersidual activity); Brassica juncea [Khatoon 2007]
- 60 °C (rapid loss of activity); Shewanella sp. [Tsuruta 2007]
- 60 °C (the crude enzyme retains almost 100% activity after incubation for 30 min at 60°C, after which the activity increases and is about 119% and 139% after incubation for 30 min at 70 and 80°C, respectively); Allium sativum [Khatoon 2008]
- 60-80 °C (70% loss of activity after 3 min at 60°C); Rattus norvegicus [Taki 1979]
- 60-80 °C (complete loss of activity after 3 min at 80°C); Rattus norvegicus [Taki 1979]
- 65 °C (90 min, purified enzyme, stable); Streptomyces tendae [Mander 2009]
- 65 °C (increased thermostability of mutant enzymes, especially those with D40H/T291Y mutation, compared to the wild-type enzyme, half-lives lie between 20 and 40 min, molecular dynamics analysis and molecular dynamics simulation, overview); Streptomyces antibioticus [Damnjanovic 2012]
- 70 °C (30 min, 55% residual activity); Brassica juncea [Khatoon 2007]
- 70 °C (50% acivity); Streptomyces chromofuscus [Imamura 1979]
- 80 °C (enzyme shows 90% activity); Allium sativum [Khatoon 2008]
- 90 °C (10 min, complete loss of activity); Rattus norvegicus [Ueda 2001]

Stability:
- 50% ethylene glycol maintain stability of purified enzyme; Brassica oleracea [Allgyer 1979]
- 95% activity after 24 h at 25°C at neutral pH; Streptomyces hachijoensis [Okawa 1974]
- albumin increases stability of the enzyme; Streptomyces chromofuscus [Imamura 1979]
- binding of PLD2 to the antibody support renders the enzyme remarkably labile to high temperatures and storage; Brassica oleracea [Younus 2004]
- coupling of PLD2 to CNBr-activated Sepharose results in significant improvement in storage stability without affecting its thermostability, as compared with the soluble enzyme; Brassica oleracea [Younus 2004]
- enzyme dilutions retain activity at neutral pH; Arachis hypogaea [Heller 1974]
- purified enzyme is unstable; Citrus sinensis [Witt 1987]
- relatively stable at high temperature and neutral pH-values, but significantly unstable in the alkaline range; Streptomyces sp. [Lim 2002]

Storage:
- -15°C, Tris, 2.5 mM DTT, 18 days, 95% loss of activity; Citrus sinensis [Witt 1987]
- -20°C, lyophilyzed, 2 month, no loss of activity; Arachis hypogaea [Tzur 1972]
- -20°C, neutral pH, 0.5 M glycerol, 20 days, no loss of activity; Arachis hypogaea [Heller 1974]
- -20°C, neutral pH, few days, 95% loss of activity; Arachis hypogaea [Heller 1974]
- -80°C, 10 mM Pipes buffer pH 7.0; Brassica oleracea [Kuppe 2008]
- -80°C, partially purified, 4 weeks, 8% loss of activity; Homo sapiens [Vinggaard 1995]
- -80°C, purified enzyme retains activity for more than 1 year; Rattus norvegicus [Henage 2006]
- 20°C, neutral pH, 15 days, no loss of activity; Arachis hypogaea [Heller 1974]
- 4°C, neutral pH, 50 days, no loss of activity; Arachis hypogaea [Heller 1974, Tzur 1972]
- 4°C, purified enzyme retains high activity for 2-3 days; Rattus norvegicus [Henage 2006]
- 4°C, Tes, 10% inositol,1 month, no loss of activity; Brassica oleracea [Allgyer 1979]
- 55°C, pH 7.4, 24 h, 100% loss of activity; Streptomyces cinnamoneus [Ogino 1999]
- unstable, one cycle of freezeing and thawing causes loss of up to 50% of enzymic activity. Addition of 1% w/v octyl glucoside improves stability; Homo sapiens [Wang 2006]
- unstable, one cycle of freezing and thawing causes loss of up to 50% of enzymic activity. Addition of 1% w/v octyl glucoside improves stability; Rattus norvegicus [Wang 2006]

References:
[Yang 1969] Yang, S.F. Phospholipase D from savoy cabbage (1969), Methods Enzymol., 14, 208-210.
[Witt 1987] Witt, W.; Yelenosky, G.; Mayer, R.T. Purification of phospholipase D from citrus callus tissue (1987), Arch. Biochem. Biophys., 259, 164-170.
[Kokusho 1987] Kokusho, Y.; Kato, S.; Machida, H.; Iwasaki, S. Purification and properties of phospholipase D from Actinomadura sp.strain no.362 (1987), Agric. Biol. Chem., 51, 2515-2524.
[Taki 1981] Taki, T.; Kanfer, J.N. Phospholipase D from rat brain (1981), Methods Enzymol., 71, 746-750.
[Herman 1980] Herman, E.M.; Chrispeels, M.J. Characteristics and subcellular localization of phosphoplipase D and phosphatidic acid phosphatase in mung bean cotyledons (1980), Plant Physiol., 66, 1001-1007.
[Allgyer 1979] Allgyer, T.T.; Wells, M.A. Phospholipase D from savoy cabbage: purification and preliminary kinetic characterization (1979), Biochemistry, 18, 5348-5353.
[Taki 1979] Taki, T.; Kanfer, J.N. Partial purification and properties of a rat brain phospholipase (1979), J. Biol. Chem., 254, 9761-9765.
[Imamura 1979] Imamura, S.; Horiuti, Y. Purification of Streptomyces chromofuscus phospholipase D by hydrophobic affinity chromatography on palmitoyl cellulose (1979), J. Biochem., 85, 79-95.
[Okawa 1974] Okawa, Y.; Yamaguchi, T. Studies on phospholipases from Streptomyces (1974), J. Biochem., 78, 363-372.
[Heller 1974] Heller, M.; Mozes, N.; Peri, I.; Maes, E. Phospholipase D from peanut seeds. Final purification and some properties of the enzyme (1974), Biochim. Biophys. Acta, 369, 397-410.
[Tzur 1972] Tzur, R.; Shapiro, B. Purification of phospholipase D from peanuts (1972), Biochim. Biophys. Acta, 280, 290-296.
[Vinggaard 1995] Vinggaard, A.M.; Hansen, H.S. Characterization and partial purification of phospholipase D from human placenta (1995), Biochim. Biophys. Acta, 1258, 169-176.
[Abousalham 1995] Abousalham, A.; Teissere, M.; Gardies, A.M.; Verger, R.; Noat, G. Phospholipase D from soybean (Glycine max L.) suspension-cultured cells: purification, structural and enzymatic properties (1995), Plant Cell Physiol., 36, 989-996.
[Abousalham 1993] Abousalham, A.; Riviere, M.; Teissere, M.; Verger, R. Improved purification and biochemical characterization of phospholipase D from cabbage (1993), Biochim. Biophys. Acta, 1158, 1-7.
[Ueki 1995] Ueki, J.; Morioka, S.; Komari, T.; Kumashiro, T. Purification and characterization of phospholipase D (PLD) from rice (Oryza sativa L.) and cloning of cDNA for PLD from rice and maize (Zea mays L.) (1995), Plant Cell Physiol., 36, 903-914.
[Min 1998] Min, D.S.; Park, S.K.; Exton, J.H. Characterization of a rat brain phospholipase D isozyme (1998), J. Biol. Chem., 273, 7044-7051.
[Okamura 1994] Okamura, S.; Yamashita, S. Purification and characterization of phosphatidylcholine phospholipase D from pig lung (1994), J. Biol. Chem., 269, 31207-31213.
[Ella 1995] Ella, K.M.; Dolan, J.W.; Meier, K.E. Characterization of a regulated form of phospholipase D in the yeast Saccharomyces cerevisiae (1995), Biochem. J., 307, 799-805.
[Salvador 1998] Salvador, G.A.; Giusto, N.M. Characterization of phospholipase D activity in bovine photoreceptor membranes (1998), Lipids, 33, 853-860.
[Ogino 1999] Ogino, C.; Negi, Y.; Matsumiya, T.; Nakaoka, K.; Kondo, A.; Kuroda, S.; Tokuyama, S.; Kikkawa, U.; Yamane, T.; Fukuda, H. Purification, characterization, and sequence determination of phospholipase D secreted by Streptoverticillium cinnamoneum (1999), J. Biochem., 125, 263-269.
[Shimbo 1993] Shimbo, K.; Iwasaki,Y.; Yamane, T.; Ina,K. Purification and properties of phospholipase D from Streptomyces antibioticus (1993), Biosci. Biotechnol. Biochem., 57, 1946-1948.
[Novotna 1999] Novotna, Z.; Kas, J.; Daussant, J.; Sajdok, J.; Valentova, O. Purification and characterisation of rape seed phospholipase D (1999), Plant Physiol. Biochem., 37, 531-537.
[Ueda 2001] Ueda, N.; Liu, Q.; Yamanaka, K. Marked activation of the N-acylphosphatidylethanolamine-hydrolyzing phosphodiesterase by divalent cations (2001), Biochim. Biophys. Acta, 1532, 121-127.
[Virto 2000] Virto, C.; Svensson, I.; Adlercreutz, P. Hydrolytic and transphosphatidylation activities of phospholipase D from Savoy cabbage towards lysophosphatidylcholine (2000), Chem. Phys. Lipids, 106, 41-51.
[Lim 2002] Lim, S.K.; Choi, J.W.; Chung, M.H.; Lee, E.T.; Khang, Y.H.; Kim, S.D.; Nam, D.H. Production and characterization of extracellular phospholipase D from Streptomyces sp. YU100 (2002), J. Microbiol. Biotechnol., 12, 189-195.
[Wang 2001b] Wang, C.; Wang, X. A novel phospholipase D of Arabidopsis that is activated by oleic acid and associated with the plasma membrane (2001), Plant Physiol., 127, 1102-1112.
[Qin 2002] Qin, C.; Wang, X. The Arabidopsis phospholipase D family. Characterization of a calcium-independent and phosphatidylcholine-selective PLD zeta 1 with distinct regulatory domains (2002), Plant Physiol., 128, 1057-1068.
[Sharma 2001] Sharma, S.; Gupta, M.N. Purification of phospholipase D from Dacus carota by three-phase partitioning and its characterization (2001), Protein Expr. Purif., 21, 310-316.
[Yang 2004] Yang, H.; Roberts, M.F. Expression and characterization of a heterodimer of Streptomyces chromofuscus phospholipase D (2004), Biochim. Biophys. Acta, 1703, 43-51.
[Lerchner 2005] Lerchner, A.; Mansfeld, J.; Schaeffner, I.; Schoeps, R.; Beer, H.K.; Ulbrich-Hofmann, R. Two highly homologous phospholipase D isoenzymes from Papaver somniferum L. with different transphosphatidylation potential (2005), Biochim. Biophys. Acta, 1737, 94-101.
[Younus 2004] Younus, H.; Rajcani, J.; Ulbrich-Hofmann, R.; Saleemuddin, M. Behaviour of a recombinant cabbage (Brassica oleracea) phospholipase D immobilized on CNBr-activated and antibody supports (2004), Biotechnol. Appl. Biochem., 40, 95-99.
[Henage 2006] Henage, L.G.; Exton, J.H.; Brown, H.A. Kinetic analysis of a mammalian phospholipase D: Allosteric modulation by monomeric GTPases, protein kinase C, and polyphosphoinositides (2006), J. Biol. Chem., 281, 3408-3417.
[Yuan 2005] Yuan, H.; Chen, L.; Paliyath, G.; Sullivan, A.; Murr, D.P. Characterization of microsomal and mitochondrial phospholipase D activities and cloning of a phospholipase D alpha cDNA from strawberry fruits (2005), Plant Physiol. Biochem., 43, 535-547.
[Nakazawa 2006] Nakazawa, Y.; Sato, H.; Uchino, M.; Takano, K. Purification, characterization and cloning of phospholipase D from peanut seeds (2006), Protein J., 25, 212-223.
[Simkhada 2007] Simkhada, J.R.; Cho, S.S.; Lee, H.J.; Yoo, J.C. Purification and biochemical properties of phospholipase D (PLD57) produced by Streptomyces sp. CS-57 (2007), Arch. Pharm. Res., 30, 1302-1308.
[Qin 2006] Qin, C.; Li, M.; Qin, W.; Bahn, S.C.; Wang, C.; Wang, X. Expression and characterization of Arabidopsis phospholipase Dgamma 2 (2006), Biochim. Biophys. Acta, 1761, 1450-1458.
[Appel 2008] Appel, M.H.; da Silveira, R.B.; Chaim, O.M.; Paludo, K.S.; Silva, D.T.; Chaves, D.M.; da Silva, P.H.; Mangili, O.C.; Senff-Ribeiro, A.; Gremski, W.; Nader, H.B.; Veiga, S.S. Identification, cloning and functional characterization of a novel dermonecrotic toxin (phospholipase D) from brown spider (Loxosceles intermedia) venom (2008), Biochim. Biophys. Acta, 1780, 167-178.
[Tsuruta 2007] Tsuruta, H.; Hayashi, R.; Ohkawa, H.; Ohkatsu, N.; Morimoto, M.; Nishimoto, K.; Santou, S.; Aizono, Y. Characterisitics and gene cloning of phospholipase D of the psychrophile, Shewanella sp. (2007), Biosci. Biotechnol. Biochem., 71, 2534-2542.
[Khatoon 2007] Khatoon, H.; Talat, S.; Younus, H. Identification and partial characterization of a highly active and stable phospholipase D from Brassica juncea seeds (2007), Int. J. Biol. Macromol., 40, 232-236.
[Wan 2007] Wan, S.B.; Wang, W.; Wen, P.F.; Chen, J.Y.; Kong, W.F.; Pan, Q.H.; Zhan, J.C.; Tian, L.; Liu, H.T.; Huang, W.D. Cloning of phospholipase D from grape berry and its expression under heat acclimation (2007), J. Biochem. Mol. Biol., 40, 595-603.
[Wang 2006] Wang, J.; Okamoto, Y.; Morishita, J.; Tsuboi, K.; Miyatake, A.; Ueda, N. Functional analysis of the purified anandamide-generating phospholipase D as a member of the metallo-beta-lactamase family (2006), J. Biol. Chem., 281, 12325-12335.
[Ben Ali 2007] Ben Ali, Y.; Carriere, F.; Abousalham, A. High-level constitutive expression in Pichia pastoris and one-step purification of phospholipase D from cowpea (Vigna unguiculata L. Walp) (2007), Protein Expr. Purif., 51, 162-169.
[Cho 2008] Cho, E.Y.; Yun, C.H.; Chae, H.Z.; Chae, H.J.; Ahn, T. Lysophosphatidylserine-induced functional switch of human cytochrome P450 1A2 and 2E1 from monooxygenase to phospholipase D (2008), Biochem. Biophys. Res. Commun., 376, 584-589.
[Simkhada 2009a] Simkhada, J.R.; Lee, H.J.; Jang, S.Y.; Kim, J.H.; Lee, H.C.; Sohng, J.K.; Yoo, J.C. A novel low molecular weight phospholipase D from Streptomyces sp. CS684 (2009), Biores. Technol., 100, 1388-1393.
[Simkhada 2009b] Simkhada, J.R.; Lee, H.J.; Jang, S.Y.; Cho, S.S.; Park, E.J.; Sohng, J.K.; Yoo, J.C. A novel alkalo- and thermostable phospholipase D from Streptomyces olivochromogenes (2009), Biotechnol. Lett., 31, 429-435.
[Dippe 2008] Dippe, M.; Mrestani-Klaus, C.; Schierhorn, A.; Ulbrich-Hofmann, R. Phospholipase D-catalyzed synthesis of new phospholipids with polar head groups (2008), Chem. Phys. Lipids, 152, 71-77.
[Kuppe 2008] Kuppe, K.; Kerth, A.; Blume, A.; Ulbrich-Hofmann, R. Calcium-induced membrane microdomains trigger plant phospholipase D activity (2008), ChemBioChem, 9, 2853-2859.
[Jeon 2008] Jeon, S.J.; Kim, M.S.; Ahn, S.J.; Seo, J.S.; Lim, S.U.; Sung, J.H.; Kim, N.Y.; Jeong, H.D.; Lee, H.H.; Chung, J.K. Cloning and characterization of phospholipase D from olive flounder (Paralichthys olivaceus) (2008), Fish Shellfish Immunol., 24, 542-550.
[Khatoon 2008] Khatoon, H.; Talat, S.; Younus, H. Phospholipase D from Allium sativum bulbs: A highly active and thermal stable enzyme (2008), Int. J. Biol. Macromol., 42, 380-385.
[Lee 2009a] Lee, J.S.; Bat-Ochir, M.; Demirev, A.V.; Nam, D.H. Molecular cloning of the phospholipase D gene from Streptomyces sp. YU100 and its expression in Escherichia coli (2009), J. Microbiol., 47, 116-122.
[Dippe 2009a] Dippe, M.; Ulbrich-Hofmann, R. Substrate specificity in phospholipid transformations by plant phospholipase D isoenzymes (2009), Phytochemistry, 70, 361-365.
[Bargmann 2009a] Bargmann, B.O.; Laxalt, A.M.; Riet, B.; Testerink, C.; Merquiol, E.; Mosblech, A.; Reyes, A.L.; Pieterse, C.M.; Haring, M.A.; Heilmann, I.; Bartels, D.; Munnik, T. Reassessing the role of phospholipase D in the Arabidopsis wounding response (2009), Plant Cell Environ., 32, 837-850.
[Wan 2008] Wan, S.B.; Tian, L.; Tian, R.R.; Pan, Q.H.; Zhan, J.C.; Wen, P.F.; Chen, J.Y.; Zhang, P.; Wang, W.; Huang, W.D. Involvement of phospholipase D in the low temperature acclimation-induced thermotolerance in grape berry (2008), Plant Physiol. Biochem., 47, 504-510.
[Vorland 2008a] Vorland, M.; Holmsen, H. Phospholipase D in human platelets: presence of isoenzymes and participation of autocrine stimulation during thrombin activation (2008), Platelets, 19, 211-224.
[Vorland 2008b] Vorland, M.; Holmsen, H. Phospholipase D activity in human platelets is inhibited by protein kinase A, involving inhibition of phospholipase D1 translocation (2008), Platelets, 19, 300-307.
[Dippe 2009b] Dippe, M.; Ulbrich-Hofmann, R. Spectrophotometric determination of phosphatidic acid via iron(III) complexation for assaying phospholipase D activity (2009), Anal. Biochem., 392, 169-173.
[Mander 2009] Mander, P.; Simkhada, J.R.; Cho, S.S.; Park, S.J.; Choi, H.S.; Lee, H.C.; Sohng, J.K.; Yoo, J.C. A novel Ca2+-dependent phospholipase D from Streptomyces tendae, possessing only hydrolytic activity (2009), Arch. Pharm. Res., 32, 1461-1467.
[Rappley 2009] Rappley, I.; Gitler, A.D.; Selvy, P.E.; LaVoie, M.J.; Levy, B.D.; Brown, H.A.; Lindquist, S.; Selkoe, D.J. Evidence that alpha-synuclein does not inhibit phospholipase D (2009), Biochemistry, 48, 1077-1083.
[Hamdi 2008] Hamdi, S.M.; Cariven, C.; Coronas, S.; Malet, N.; Chap, H.; Perret, B.; Salles, J.P.; Record, M. Potential role of phospholipase D2 in increasing interleukin-2 production by T-lymphocytes through activation of mitogen-activated protein kinases ERK1/ERK2 (2008), Biochim. Biophys. Acta, 1781, 263-269.
[Buxmann 2010b] Buxmann, W.; Bindrich, U.; Strijowski, U.; Heinz, V.; Knorr, D.; Franke, K. Influencing emulsifying properties of egg yolk by enzymatic modification with phospholipase D. Part 2: structural changes of egg yolk due to incubation (2010), Colloids Surf. B Biointerfaces, 76, 192-198.
[Zeng 2009] Zeng, X.X.; Zheng, X.; Xiang, Y.; Cho, H.P.; Jessen, J.R.; Zhong, T.P.; Solnica-Krezel, L.; Brown, H.A. Phospholipase D1 is required for angiogenesis of intersegmental blood vessels in zebrafish (2009), Dev. Biol., 328, 363-376.
[Issuree 2009] Issuree, P.D.; Pushparaj, P.N.; Pervaiz, S.; Melendez, A.J. Resveratrol attenuates C5a-induced inflammatory responses in vitro and in vivo by inhibiting phospholipase D and sphingosine kinase activities (2009), FASEB J., 23, 2412-2424.
[Peltz 2009] Peltz, A.; Sherwani, S.I.; Kotha, S.R.; Mazerik, J.N.; O'Connor Butler, E.S.; Kuppusamy, M.L.; Hagele, T.; Magalang, U.J.; Kuppusamy, P.; Marsh, C.B.; Parinandi, N.L. Calcium and calmodulin regulate mercury-induced phospholipase D activation in vascular endothelial cells (2009), Int. J. Toxicol., 28, 190-206.
[Madrid 2010] Madrid, E.; Corchete, P. Silymarin secretion and its elicitation by methyl jasmonate in cell cultures of Silybum marianum is mediated by phospholipase D-phosphatidic acid (2010), J. Exp. Bot., 61, 747-754.
[Koch 2009] Koch, T.; Seifert, A.; Wu, D.F.; Rankovic, M.; Kraus, J.; Boerner, C.; Brandenburg, L.O.; Schroeder, H.; Hoellt, V. mu-opioid receptor-stimulated synthesis of reactive oxygen species is mediated via phospholipase D2 (2009), J. Neurochem., 110, 1288-1296.
[Everett 2010] Everett, P.B.; Senogles, S.E. D3 dopamine receptor signals to activation of phospholipase D through a complex with Rho (2010), J. Neurochem., 112, 963-971.
[Nakazawa 2009] Nakazawa, Y.; Uchino, M.; Sagane, Y.; Sato, H.; Takano, K. Isolation and characterization of actinomycetes strains that produce phospholipase D having high transphosphatidylation activity (2009), Microbiol. Res., 164, 43-48.
[Liu 2010] Liu, B.; Yao, L.; Wang, W.; Gao, J.; Chen, F.; Wang, S.; Xu, Y.; Tang, L.; Jia, Y. Molecular cloning and characterization of phospholipase D from Jatropha curcas (2010), Mol. Biol. Rep., 37, 939-946.
[Henkels 2010] Henkels, K.M.; Peng, H.J.; Frondorf, K.; Gomez-Cambronero, J. A comprehensive model that explains the regulation of phospholipase D2 activity by phosphorylation-dephosphorylation (2010), Mol. Cell. Biol., 30, 2251-2263.
[Yamaguchi 2009] Yamaguchi, T.; Kuroda, M.; Yamakawa, H.; Ashizawa, T.; Hirayae, K.; Kurimoto, L.; Shinya, T.; Shibuya, N. Suppression of a phospholipase D gene, OsPLDbeta1, activates defense responses and increases disease resistance in rice (2009), Plant Physiol., 150, 308-319.
[Sun 2008] Sun, Y.; Fang, Y.; Yoon, M.S.; Zhang, C.; Roccio, M.; Zwartkruis, F.J.; Armstrong, M.; Brown, H.A.; Chen, J. Phospholipase D1 is an effector of Rheb in the mTOR pathway (2008), Proc. Natl. Acad. Sci. USA, 105, 8286-8291.
[Moreno-Perez 2010] Moreno-Perez, A.J.; Martinez-Force, E.; Garces, R.; Salas, J.J. Phospholipase Dalpha from sunflower (Helianthus annuus): cloning and functional characterization (2010), J. Plant Physiol., 167, 503-511.
[Nakazawa 2010] Nakazawa, Y.; Sagane, Y.; Kikuchi, T.; Uchino, M.; Nagai, T.; Sato, H.; Toeda, K.; Takano, K. Purification, biochemical characterization, and cloning of phospholipase D from Streptomyces racemochromogenes strain 10-3 (2010), Protein J., 29, 598-608.
[Damnjanovic 2014] Damnjanovic, J.; Nakano, H.; Iwasaki, Y. Deletion of a dynamic surface loop improves stability and changes kinetic behavior of phosphatidylinositol-synthesizing Streptomyces phospholipase D (2014), Biotechnol. Bioeng., 111, 674-682.
[Tanaka 2013] Tanaka, T.; Kida, T.; Imai, H.; Morishige, J.; Yamashita, R.; Matsuoka, H.; Uozumi, S.; Satouchi, K.; Nagano, M.; Tokumura, A. Identification of a sphingolipid-specific phospholipase D activity associated with the generation of phytoceramide-1-phosphate in cabbage leaves (2013), FEBS J., 280, 3797-3809.
[Liu 2014] Liu, Y.; Zhang, T.; Qiao, J.; Liu, X.; Bo, J.; Wang, J.; Lu, F. High-yield phosphatidylserine production via yeast surface display of phospholipase D from Streptomyces chromofuscus on Pichia pastoris (2014), J. Agric. Food Chem., 62, 5354-5360.
[Damnjanovic 2012] Damnjanovic, J.; Takahashi, R.; Suzuki, A.; Nakano, H.; Iwasaki, Y. Improving thermostability of phosphatidylinositol-synthesizing Streptomyces phospholipase D (2012), Protein Eng. Des. Sel., 25, 415-424.
[Zhou 2018] Zhou, W.B.; Gong, J.S.; Hou, H.J.; Li, H.; Lu, Z.M.; Xu, H.Y.; Xu, Z.H.; Shi, J.S. Mining of a phospholipase D and its application in enzymatic preparation of phosphatidylserine (2018), Bioengineered, 9, 80-89 .
[Mao 2017] Mao, X.; Liu, Q.; Qiu, Y.; Fan, X.; Han, Q.; Liu, Y.; Zhang, L.; Xue, C. Identification of a novel phospholipase D with high transphosphatidylation activity and its application in synthesis of phosphatidylserine and DHA-phosphatidylserine (2017), J. Biotechnol., 249, 51-58 .
[Khatoon 2015] Khatoon, H.; Mansfeld, J.; Schierhorn, A.; Ulbrich-Hofmann, R. Purification, sequencing and characterization of phospholipase D from Indian mustard seeds (2015), Phytochemistry, 117, 65-75 .